Escherichia coli serotype O:157/Salmonella enterica serotype O:30 O antigen biosynthesis

Organisms with evidence: Bacillus subtilis subsp. subtilis str. 168, Escherichia coli str. K-12 substr. MG1655, Staphylococcus aureus, Bacillus spizizenii str. W23, Escherichia coli, Escherichia coli O157:H7
Source: MetaCyc
The source copy stores no step order; order and directions below are inferred from shared metabolites.

Identifier: PWY-8224
Pathway class: O-Antigen Biosynthesis
Expected taxonomic range: Bacteria

Reactions in order:
1. UDP-N-acetyl-α-D-glucosamine + di-trans,octa-cis-undecaprenyl phosphate => N-acetyl-α-D-glucosaminyldiphospho-ditrans,octacis-undecaprenol + UMP (EC 2.7.8.33; GLCNACPTRANS-RXN)
   enzyme: UDP-N-acetylglucosamine—undecaprenyl-phosphate N-acetylglucosaminephosphotransferase [Bacillus subtilis], encoded by tagO (BSU35530); inhibited by a tunicamycin; located in plasma membrane (sensu Gram-positive Bacteria)
   enzyme: UDP-N-acetylglucosamine—undecaprenyl-phosphate N-acetylglucosaminephosphotransferase [Escherichia coli], encoded by rfe (b3784); cofactors: Mg2+; activated by CHAPS; inhibited by a tunicamycin; located in inner membrane (sensu Gram-negative Bacteria), cell wall (sensu Gram-negative Bacteria)
   enzyme: UDP-N-acetylglucosamine—undecaprenyl-phosphate N-acetylglucosaminephosphotransferase [Staphylococcus aureus], encoded by tarO (X5EH87); inhibited by a tunicamycin
   enzyme: undecaprenyl-phosphate N-acetylglucosaminyl 1-phosphate transferase [Bacillus subtilis], encoded by tarO (Q3V4K4); inhibited by a tunicamycin
   enzyme: UDP-N-acetylglucosamine—undecaprenyl-phosphate N-acetylglucosaminephosphotransferase, gene not recorded
   enzyme: UDP-N-acetylglucosamine-undecaprenyl-phosphate N-acetylglucosaminephosphotransferase [Escherichia coli], encoded by wecA
2. N-acetyl-α-D-glucosaminyldiphospho-ditrans,octacis-undecaprenol => N-acetyl-α-D-galactosaminyldiphospho-ditrans,octacis-undecaprenol (EC 5.1.3.26; RXN-14572)
   enzyme: N-acetyl-α-D-glucosaminyl-diphospho-ditrans,octacis-undecaprenol 4-epimerase [Escherichia coli], encoded by gnu (Q4KXC7), gnu (Z3206)
3. UDP-α-D-glucose + N-acetyl-α-D-galactosaminyldiphospho-ditrans,octacis-undecaprenol => UDP + beta-D-Glc-(1->3)-alpha-D-GalNAc-PP-Und + H+ (EC 2.4.1.-; RXN-21948)
   enzyme: UDP-glucose:alpha-D-GalNAc-PP-Und beta-(1,3)-glucosyltransferase, gene not recorded
4. GDP-β-L-fucose + beta-D-Glc-(1->3)-alpha-D-GalNAc-PP-Und => GDP + alpha-L-Fuc-(1->4)-beta-D-Glc-(1->3)-alpha-D-GalNAc-PP-Und + H+ (EC 2.4.1.-; RXN-21947)
   enzyme: GDP-L-fucose:beta-D-Glc-(1,3)-alpha-D-GalNAc-PP-Und alpha-(1,4)-fucosyltranferase, gene not recorded
5. GDP-4-acetamido-4-amino-4,6-dideoxy-α-D-mannose + alpha-L-Fuc-(1->4)-beta-D-Glc-(1->3)-alpha-D-GalNAc-PP-Und => GDP + alpha-D-Rha4NAc-(1->3)-alpha-L-Fuc-(1->4)-beta-D-Glc-(1->3)-alpha-D-GalNAc-PP-Und + H+ (EC 2.4.1.-; RXN-21949)
   enzyme: GDP-N-acetyl-perosamine:alpha-L-Fuc-(1,4)-beta-D-Glc-(1,3)-alpha-D-GalNAc-PP-Und alpha-(1,3)-N-acetylperosaminyltransferase, gene not recorded
6. alpha-D-Rha4NAc-(1->3)-alpha-L-Fuc-(1->4)-beta-D-Glc-(1->3)-alpha-D-GalNAc-PP-Und + H+ [out] => alpha-D-Rha4NAc-(1->3)-alpha-L-Fuc-(1->4)-beta-D-Glc-(1->3)-alpha-D-GalNAc-PP-Und [out] + H+ (RXN-22142)
   enzyme: Escherichia coli O:157 antigen repeat unit flippase, gene not recorded
7. 2 alpha-D-Rha4NAc-(1->3)-alpha-L-Fuc-(1->4)-beta-D-Glc-(1->3)-alpha-D-GalNAc-PP-Und => Escherichia coli serotype O:157 O antigen + di-trans,octa-cis-undecaprenyl diphosphate + H+ (EC 2.4.99.-; RXN-22143)
   enzyme: Escherichia coli O:157 antigen polymerase, gene not recorded
   follows step 5

Genes (5): tagO, rfe, tarO, wecA, gnu
